An enzyme

Reaction
  (2E,6E)-farnesyl diphosphate + H2O = (+)-delta-cadinol + diphosphate

Reactions in KEGG
  trans,trans-Farnesyl diphosphate + H2O <=> (+)-delta-Cadinol + Diphosphate (R13226)

Substrates
  (2E,6E)-farnesyl diphosphate; H2O

Products
  (+)-delta-cadinol; diphosphate

Name of this enzyme: (+)-delta-cadinol synthase
EC 4.2.3.212
Class: Lyases > Carbon-oxygen lyases > Acting on phosphates
Systematic name: (2E,6E)-farnesyl-diphosphate diphosphate-lyase [(+)-delta-cadinol-forming]
Also called: delta-cadinol synthase (ambiguous)

Comment
  The enzyme is involved in the biosynthesis of sesquiterpenoids from (2E,6E)-farnesyl diphosphate in fungi such as Boreostereum vibrans and Coniophora puteana.

Orthologs
  (+)-delta-cadinol synthase (CS, K27202)
  alpha-muurolene/germacrene-A/gamma-muurolene/(+)-delta-cadinol synthase (COP3, K21927)

History
  EC 4.2.3.212 created 2023

References
  Zhou H et al. Identification and Characterization of a delta-Cadinol Synthase Potentially Involved in the Formation of Boreovibrins in Boreostereum vibrans of Basidiomycota. Nat Prod Bioprospect 6:167-71 (2016) PMID:27038475
  Ringel M et al. Biotechnological potential and initial characterization of two novel sesquiterpene synthases from Basidiomycota Coniophora puteana for heterologous production of delta-cadinol. Microb Cell Fact 21:64 (2022) PMID:35440053
